Elane: innate immunity interactions
Curated in InnateDB. Organism: Mus musculus.

Elane interacts with Cebpa (physical association; Cebpa dna, Elane dna). chromatin immunoprecipitation assay, common myeloid progenitor, hematopoietic cell line, PMID 18026136
Elane interacts with Cebpb (physical association; Elane dna). chromatin immunoprecipitation assay, common myeloid progenitor, hematopoietic cell line, PMID 18026136